SPT4 (SGD:S000003295)
Organism: Saccharomyces cerevisiae S288C
Type: Gene Ontology causal activity model

Annotated activities:
- SPT4 has RNA polymerase II complex binding [direct assay: PMID 26945063]
- SPT4 acts in negative regulation of autophagy [mutant phenotype: PMID 31462158]
- SPT4 acts in positive regulation of transcription elongation by RNA polymerase I [mutant phenotype: PMID 16908835]
- SPT4 acts in regulation of rRNA processing [mutant phenotype: PMID 21949810]
- SPT4 acts in regulation of transcription-coupled nucleotide-excision repair [genetic interaction: PMID 20042611]
- SPT4 acts in heterochromatin formation [mutant phenotype: PMID 15057281]
- SPT4 acts in chromatin organization [mutant phenotype: PMID 15057281]
- SPT4 acts in intracellular mRNA localization [mutant phenotype: PMID 20713510]
- SPT4 acts in negative regulation of transcription elongation by RNA polymerase I [genetic interaction: PMID 21467039]
- SPT4 acts in regulation of DNA-templated transcription [mutant phenotype: PMID 9450930]
- SPT4 acts in positive regulation of transcription elongation by RNA polymerase II [mutant phenotype: PMID 12554661]
- SPT4 acts in 7-methylguanosine mRNA capping [genetic interaction: PMID 12556496]
- SPT4 has protein-containing complex binding; input transcription elongation factor complex [direct assay: PMID 26945063]
- SPT4 has rDNA binding [direct assay: PMID 16908835]
- SPT4 has zinc ion binding [automatically integrated combinatorial: PMID 30358795]
Other statements:
- SPT4 (contributes to single-stranded RNA binding) [direct assay: PMID 27376968]
- SPT4 (located in kinetochore) [direct assay: PMID 15057281]
- SPT4 (located in mating-type region heterochromatin) [direct assay: PMID 15057281]
- SPT4 (located in rDNA heterochromatin) [direct assay: PMID 16908835]
- SPT4 (part of DSIF complex) [physical interaction: PMID 9450930]